Reaction: D-glyceraldehyde:NADP+ oxidoreductase
KEGG reaction R10615

Equation:
D-Glyceraldehyde + NADP+ + H2O <=> D-Glycerate + NADPH + H+

Compounds:
- H2O (C00001, H2O)
- NADPH (C00005, C21H30N7O17P3)
- NADP+ (C00006, C21H29N7O17P3)
- H+ (C00080, H)
- D-Glycerate (C00258, C3H6O4)
- D-Glyceraldehyde (C00577, C3H6O3)

Substrate-product pairs:
- NADPH / NADP+ (RC00001)
- D-Glycerate / D-Glyceraldehyde (RC00242)

Pathways:
- Pentose phosphate pathway (map00030)
- Metabolic pathways (map01100)
- Microbial metabolism in diverse environments (map01120)
- Carbon metabolism (map01200)

Modules:
- Non-phosphorylative Entner-Doudoroff pathway, gluconate/galactonate => glycerate (M00309)

Enzymes:
- D-glyceraldehyde dehydrogenase (NADP+) (EC 1.2.1.89)

Orthologs:
- D-glyceraldehyde dehydrogenase (NADP+) (gadh, K18128)

Cross-references:
- RHEA: 36782 40166
